Olfr11 (MGI:MGI:104715)
GO-CAM causal activity model. Organism: Mus musculus.

Annotated activities:
- Or2b6 acts causally upstream of or within sensory perception of smell [PMID 14611657]
- Or2b6 acts causally upstream of or within G protein-coupled receptor signaling pathway [PMID 14611657]
- Or2b6 has olfactory receptor activity [PMID 14611657]
Other statements:
- Or2b6 (located in membrane) [PMID 14611657]